A KEGG ortholog group

This ortholog is 7-deoxycylindrospermopsin hydroxylase.
KEGG ortholog K24001
Symbol: cyrI
EC: 1.14.11.70
